ceroid-lipofuscinosis neuronal protein 5
KEGG ortholog K12390
Symbol: CLN5

Pathways:
Lysosome (map04142)

Diseases:
Neuronal ceroid lipofuscinosis (H00149)

Genes in model organisms:
Homo sapiens (human): CLN5
Mus musculus (house mouse): Cln5
Rattus norvegicus (rat): Cln5, Cln5l1
Danio rerio (zebrafish): cln5

References:
Haddad SE et al. CLN5 and CLN8 protein association with ceramide synthase: Biochemical and proteomic approaches. Electrophoresis 33:3798-809 (2012) PMID:23160995
